Automatic matches of the figure's words to Homo sapiens gene names (unchecked): CTNNB1, SOX9, RUNX1, RUNX2, MMP13

Caption: The molecular mechanism of KGN induced JNK/RUNX-1 signalling pathway. Reproduced from Jing H, Zhang X, Gao M, et al. Kartogenin preconditioning commits mesenchymal stem cells to a precartilaginous stage with enhanced chondrogenic potential by modulating JNK and β‐catenin–related pathways. FASEB J. 2019;33(4):5641–5653. © FASEB.3
Paper: Nanomedicine-Driven Approaches for Kartogenin Delivery: Advancing Chondrogenic Differentiation and Cartilage Regeneration in Tissue Engineering. Samapika Bhuyan, et al. Int J Nanomedicine. 2025;20(NA). PMC12174920, F8
Pathway figure: Molecular mechanism of KGN induced JNK/RUNX-1 signalling pathway
